mboa-3, Protein MBOA-3 (Caenorhabditis elegans)

Lipid-related gene in the LIPID MAPS Proteome Database (LMP007888). Gene ID 180824. UniProt G5EC53.

Synonyms: CELE_C54G7.2
GO function: transferase activity, transferring acyl groups (IEA)
GO component: integral component of membrane (IEA)
Domains: Membrane bound O-acyl transferase, MBOAT